Pathway figure: Skin Pigmentation Types, Causes and Treatment—A Review
Paper: Skin Pigmentation Types, Causes and Treatment—A Review. Amin Mahmood Thawabteh, et al. Molecules. 2023 Jun;28(12). PMC10304091, F1
Possible Homo sapiens genes, matched automatically to the figure's text: ADHFE1, DCT, RANBP2, TRP-AGG2-6, PRSS1, TRP-AGG2-5, TRPC1, TYRP1

Caption: Schematic representation of the melanin synthesis pathway
